Compound: 17beta-Estradiol-3-(beta-D-glucuronide) 17-sulfate
KEGG compound C15207
Also called: Estradiol 3-glucuronide 17beta-sulfate

## Properties
* Formula: C24H32O11S
* Exact mass: 528.1665
* Mol weight: 528.57

## Cross-references
* PubChem: 17396204
* ChEBI: 79720
* J-GLOBAL: J1.856.674E
